Yipf7 (MGI:MGI:1922831)
Organism: Mus musculus
Type: Gene Ontology causal activity model

Annotated activities:
- Yipf7 acts causally upstream of or within Golgi organization [direct assay: PMID 25208654]
- Yipf7 has no recorded molecular function [no data found: GO_REF:0000015]
Other statements:
- Yipf7 (located in cis-Golgi network (part of muscle cell)) [direct assay: PMID 25208654]
- Yipf7 (located in endoplasmic reticulum-Golgi intermediate compartment (part of muscle cell)) [direct assay: PMID 25208654]